MNXR202856: reaction in the MetaNetX namespace

Reaction: (3S)-hydroxytetracosanoyl-CoA = (2E)-tetracosenoyl-CoA + H2O
Mass and charge balanced.

The same reaction in each source database:
- Rhea 78559: (3S)-hydroxytetracosanoyl-CoA = (2E)-tetracosenoyl-CoA + H2O
